Pathway figure: Biosynthetic pathway of carotenoids from Gamma-carotene in C
Paper: Synthesis, Regulation and Degradation of Carotenoids Under Low Level UV-B Radiation in the Filamentous Cyanobacterium Chlorogloeopsis fritschii PCC 6912. Carole A. Llewellyn, et al. Front Microbiol. 2020;11:163. PMC7029182, F3
Possible Homo sapiens genes, matched automatically to the figure's text: SLC6A8

Caption: Biosynthetic pathway of carotenoids from γ-carotene in C. fritschii PCC 6912. Genes identified by orthology for enzymes which can catalyze pathway steps are shown together with significant changes in regulation (with –1.5 > log2 fold change > 1.5 and p-adj < 0.05) under UV-B treatment (4h4d samples) illustrated by the purple bars. Numbers in squares indicate the order of elution on the HPLC corresponding to . For myxol 2′-methylpentoside and 2-hydroxymyxol 2′-methylpentoside the glycoside is represented as a fucoside.
